Pathway figure: Canonical STING pathway activation
Paper: Homologous Recombination Repair Deficiency and the Immune Response in Breast Cancer: A Literature Review. B. Pellegrino, et al. Transl Oncol. 2020 Feb;13(2):410-422. PMC6948367, F2
Automatic matches of the figure's words to Homo sapiens gene names (unchecked): CGAS, IFI16, TBK1, CXCL10, CCL4, IRF3, IL6, CD4
Automatic matches of the figure's words to Mus musculus gene names (unchecked): Cgas, Tbk1, Cxcl10, Ccl4, Irf3, Ifna, Il6, Cd4

Caption: Canonical STING pathway activation. Elevated levels of basal DNA damage results in the increase of cytosolic DNA (cDNA) which induces an activation of cGAS and, consequently, the translocation of STING from the endoplasmic reticulum to the nucleus. There, STING pathway leads to the transcription of several IFN type I–related genes by IRF3 activation, thus inducing the production of IFN type I and chemoattractive cytokines, that is, chemokine (C-X-C motif) ligand 10 (CXCL10) and chemokine (C–C motif) ligand 5 (CCL5). This leads to NK cell, M1-like macrophage and both T- and B-lymphocyte recruitment in an Ag-independent manner. STING = stimulator of interferon genes; cGAS = cyclic GMP-AMP synthase; IFN = interferon.
